Relations of Homo sapiens MIR302C in Comparative Toxicogenomics Database, through Pathway Commons

MIR302C is affected by Silver [PMID 26551752]; all-trans-retinoic acid [PMID 23903816]; zoledronic acid [PMID 24714768].